tRNAs-with-CCA (cpd28600) in ModelSEED biochemistry

formula C28H35N11O21P3R, charge -2; SMILES *OP(=O)(O)OC[C@H]1O[C@@H](n2ccc(N)nc2=O)[C@H](O)[C@@H]1OP(=O)([O-])OC[C@H]1O[C@@H](n2ccc(N)nc2=O)[C@H](O)[C@@H]1OP(=O)([O-])OC[C@H]1O[C@@H](n2cnc3c(N)ncnc32)[C@H](O)[C@@H]1O

Synonyms: a tRNA containing a 3' CCA end

MetaCyc tRNAs-with-CCA

Formed in:
- ATP + 2 CTP + tRNA-precursors <=> 3 PPi + tRNAs-with-CCA (rxn27388, EC 2.7.7.72)
- ATP <=> PPi + tRNAs-with-CCA (rxn29928, EC 2.7.7.25)
- CTP <=> PPi + tRNAs-with-CCA (rxn29929, EC 2.7.7.21)